Cytonuclear signaling pathways in MSNs
Signaling from the Cytoplasm to the Nucleus in Striatal Medium-Sized Spiny Neurons. Miriam Matamales, et al. Front Neuroanat. 2011;5:37. PMC3133824, F1

Cytonuclear signaling pathways in MSNs. The indicated pathways have mostly been identified in D1R-expressing MSNs, although similar cascades exist in D2-expressing cells with some differences (Bertran-Gonzalez et al., ). The precise location of involved receptors (i.e., perikaryon vs dendrites and spines) is not indicated because it has not been determined experimentally in most cases. Activation of ERK by glutamate involves increases in cytosolic Ca2+ which stimulates Ras-GRF1 and possibly other guanine nucleotide exchange factors. A major source of Ca2+ is the activation of NMDAR by glutamate. This effect is strongly potentiated by stimulation of D1R by dopamine through (i) a cAMP-independent pathway involving Src-family tyrosine kinases (SFK); (ii) an amplification loop with inhibition of PP1 by phospho-Thr-34-DARPP-32. PP1 acts both upstream of ERK (e.g., by dephosphorylating NR1 subunits of NMDAR) and by activating the tyrosine phosphatase STEP which dephosphorylates the regulatory tyrosine of ERK (not shown). In striatal neurons in culture, active ERK associates with endocytosed AMPA-R through adaptor protein 2 (AP2) together with the transcription factor Elk1 and this complex appears to be important for nuclear import of activated ERK and Elk1. D1R activates adenylyl cyclase (mostly AC5 isoform) through the stimulatory heterotrimeric Golf protein containing the αolf and γ7 subunits. The inactive PKA heterotetramer is usually anchored through AKAPs, yet to be characterized in MSNs. cAMP binds to the regulatory subunits (R) and releases the catalytic subunits (C). C subunits phosphorylate numerous substrates in the cytoplasm and diffuse to the nucleus where they can phosphorylate proteins such as CREB or histone H3. In MSNs however, a nuclear resident protein kinase, ERK-activated MSK1, plays a major role in CREB and H3 phosphorylation. CREB recruits CBP which has histone acetyltransferase activity. PKA phosphorylates DARPP-32 on Thr-34, turning it into a potent inhibitor of PP1 catalytic subunit (PP1c). DARPP-32 continuously cycles between the cytoplasm and the nucleus and its nuclear export is facilitated by phosphorylation of Ser-97 by CK2, which is present in the cytoplasm and nucleus of MSNs. PKA increases nuclear DARPP-32 by inducing the dephosphorylation of Ser-97 by PP2A. Dotted arrows indicate influences or catalysis, solid arrows displacement. Red arrows with a round end indicate inhibition. NPC, nuclear pore complex. See text for references.

Candidate Homo sapiens genes, from OCR of the figure and alias matching: MSN, ELK1, SRF
